Terpenoid biosynthesis in Aquilaria crassna (Eagle wood)

Class: Secondary metabolite biosynthesis

Member: Delta-guaiene synthase 1, gene C2, UniProt D0VMR6, EC 4.2.3.87, 4.2.3.93
  (2E,6E)-farnesyl diphosphate = delta-guaiene + diphosphate [RHEA:31831] PMID:20959422
  (2E,6E)-farnesyl diphosphate = alpha-guaiene + diphosphate [RHEA:31807] PMID:20959422
  Cofactors: Mg(2+)
  Function: Sesquiterpene synthase involved in the biosynthesis of delta-guaiene (81.2%) and alpha-guaiene (18.1%), two structures composed of five- and seven-membered rings. Also produces 0.7% of alpha-humulene.
Member: Delta-guaiene synthase 2, gene C3, UniProt D0VMR7, EC 4.2.3.87, 4.2.3.93
  (2E,6E)-farnesyl diphosphate = delta-guaiene + diphosphate [RHEA:31831] PMID:20959422
  (2E,6E)-farnesyl diphosphate = alpha-guaiene + diphosphate [RHEA:31807] PMID:20959422
  Cofactors: Mg(2+)
Member: Delta-guaiene synthase 3, gene C4, UniProt D0VMR8, EC 4.2.3.87, 4.2.3.93
  (2E,6E)-farnesyl diphosphate = delta-guaiene + diphosphate [RHEA:31831] PMID:20959422
  (2E,6E)-farnesyl diphosphate = alpha-guaiene + diphosphate [RHEA:31807] PMID:20959422
  Cofactors: Mg(2+)
  Function: Sesquiterpene synthase involved in the biosynthesis of delta-guaiene (78.2%) and alpha-guaiene (20.9%), two structures composed of five- and seven-membered rings. Also produces 0.9% of alpha-humulene.
